Citrinin
Mus musculus, Comparative Toxicogenomics Database, MeSH D002953

Citrinin results in increased expression of protein:
- Bax, Cdkn1a, Trp53 (PMID 21622943)
- Ifng (PMID 22771370)

Citrinin results in increased expression of mRNA:
- Atg5, Becn1, Tlr2 (PMID 22771370)

Citrinin results in increased activity of protein:
- Casp3, Casp9, Cat (PMID 21622943)

Citrinin affects the expression of protein:
- Bax, Bcl2 (PMID 22771370)

Citrinin results in decreased expression of mRNA:
- Il1b, Tlr3 (PMID 22771370)

Citrinin results in decreased expression of protein:
- Bcl2 (PMID 21622943)

Citrinin affects the localization of protein:
- Cycs (PMID 21622943)

Interactions in context:
- Citrinin inhibits the reaction [Lipopolysaccharides results in increased expression of IL10 mRNA] (PMID 22771370)
- Citrinin inhibits the reaction [Lipopolysaccharides results in increased expression of IL10 protein] (PMID 22771370)
- Citrinin inhibits the reaction [Poly I-C results in increased expression of IL10 mRNA] (PMID 22771370)
- Citrinin inhibits the reaction [Poly I-C results in increased expression of IL10 protein] (PMID 22771370)
- Citrinin inhibits the reaction [Zymosan results in increased expression of IL10 mRNA] (PMID 22771370)
- Citrinin inhibits the reaction [Zymosan results in increased expression of IL10 protein] (PMID 22771370)
- Citrinin inhibits the reaction [Poly I-C results in increased expression of IL1B mRNA] (PMID 22771370)
- Citrinin inhibits the reaction [Zymosan results in increased expression of IL1B mRNA] (PMID 22771370)
- Citrinin inhibits the reaction [Lipopolysaccharides results in increased expression of TNF mRNA] (PMID 22771370)
- Citrinin inhibits the reaction [Lipopolysaccharides results in increased expression of TNF protein] (PMID 22771370)
- Citrinin inhibits the reaction [Poly I-C results in increased expression of TNF mRNA] (PMID 22771370)
- Citrinin inhibits the reaction [Poly I-C results in increased expression of TNF protein] (PMID 22771370)
- Citrinin promotes the reaction [CPG-oligonucleotide results in increased expression of TNF mRNA] (PMID 22771370)
- Citrinin promotes the reaction [CPG-oligonucleotide results in increased expression of TNF protein] (PMID 22771370)

Effects on cell and tissue processes:
- Citrinin metabolite results in increased positive regulation of cell death, in 3T3 Cells (PMID 28951292)
